Organism: Mycolicibacterium smegmatis (strain ATCC 700084 / mc(2)155) (Mycobacterium smegmatis)

Sub-pathway: (S)-dihydroorotate from bicarbonate
Step 2 of 3: Aspartate carbamoyltransferase catalytic subunit, gene pyrB (MSMEG_3043), UniProt A0QWS1, EC 2.1.3.2
  carbamoyl phosphate + L-aspartate = N-carbamoyl-L-aspartate + phosphate + H(+) [RHEA:20013]
  Function: Catalyzes the condensation of carbamoyl phosphate and aspartate to form carbamoyl aspartate and inorganic phosphate, the committed step in the de novo pyrimidine nucleotide biosynthesis pathway.
  Evidence for the pathway: by sequence model

Sub-pathway: orotate from (S)-dihydroorotate (quinone route)
Step 1 of 1: Dihydroorotate dehydrogenase (quinone), gene pyrD (MSMEG_4198), UniProt A0QZY9, EC 1.3.5.2
  (S)-dihydroorotate + a quinone = orotate + a quinol [RHEA:30187]
  Cofactors: FMN
  Location: Cell membrane; Peripheral membrane protein
  Evidence for the pathway: by sequence model

Sub-pathway: UMP from orotate
Step 2 of 2: Orotidine 5'-phosphate decarboxylase, gene pyrF (MSMEG_3048), UniProt O08323, EC 4.1.1.23
  orotidine 5'-phosphate + H(+) = UMP + CO2 [RHEA:11596]

Pathway: UMP biosynthesis via de novo pathway (pyrimidine metabolism) in Mycolicibacterium smegmatis (strain ATCC 700084 / mc(2)155) (Mycobacterium smegmatis).
